A biochemical reaction

## Equation
Phaseollidin hydrate <=> Phaseollidin + H2O

## Compounds
H2O (C00001, H2O)
Phaseollidin hydrate (C05229, C20H22O5)
Phaseollidin (C05230, C20H20O4)

## Substrate-product pairs
Phaseollidin hydrate / Phaseollidin (RC00966)

Name of this reaction: phaseollidin-hydrate hydro-lyase
KEGG reaction R04728
Also called: 16alpha-hydroxyprogesterone hydro-lyase

## Enzymes
phaseollidin hydratase (EC 4.2.1.97)

## Cross-references
RHEA: 19772
